Emerging roles of ferroptosis in glioma
Emerging roles of ferroptosis in glioma. Jiaqi Shi, et al. Front Oncol. 2022;12:993316. PMC9441765, F5

The association between drugs such as temozolomide (TMZ) and ferroptosis in glioma cells and some factors influencing TMZ sensitivity. TMZ increases the levels of Nrf2 and ATF4 and thus induces the expression of SLC7A11 and GSH via multiple mechanisms. Silibinin and sulfasalazine inhibit the SLC7A11 subunit. TMZ facilitates Cys synthesis through the transsulfuration pathway. SLC7A11, GSH, and GPX4 suppress ROS formation, while ROS promotes ferroptosis. ROS overproduction is likely to be important in enhancing TMZ sensitivity. Sorafenib, deferiprone, and curcumin also increase the sensitivity of glioma cells to TMZ.

Possible Homo sapiens genes, matched automatically to the figure's text: BECN1, SLC7A11, ATF4, TFR2, GPX4
Possible Mus musculus genes, matched automatically to the figure's text: Becn1, Slc7a11, Atf4, Tfr2, Gpx4
